MNXR156052: Enoyl-CoA hydratase (12:2(2E,6Z))

Reaction: 3-hydroxy-(6Z)-dodecenoyl-CoA = (2E,6Z)-dodecadienoyl-CoA + H2O
Not balanced or not checked.
Compounds:
- 3-hydroxy-(6Z)-dodecenoyl-CoA (MNXM1091765; biggM:3hd6coa)
- (2E,6Z)-dodecadienoyl-CoA (MNXM1092813; biggM:dd26coa)
- H2O (WATER; mnx:WATER), H2O, charge 0, SMILES [H]O[H]

The same reaction in each source database:
- BiGG ECH122_2E6Z_m (Enoyl-CoA hydratase (12:2(2E,6Z))): 3-hydroxy-(6Z)-dodecenoyl-CoA = H2O H2O + (2E,6Z)-dodecadienoyl-CoA
- BiGG ECH122_2E6Z_x (Enoyl-CoA hydratase (12:2(2E,6Z))): 3-hydroxy-(6Z)-dodecenoyl-CoA = H2O H2O + (2E,6Z)-dodecadienoyl-CoA
